microRNA: hsa-miR-1253
Species: Mus musculus
Database: miRTarBase
Content: experimentally tested microRNA to target interactions; genes are those of the organism named

Weak evidence from HITS-CLIP聽, PMID 24038734 (1):
- Tbc1d13 (TBC1 domain family, member 13)
